Left side:
- 1,1'-dihydroxy-1,1',2,2'-tetrahydrolycopene: CHEBI:63065; formula C40H60O2, charge 0; SMILES CC(/C=C/C=C(C)/C=C/C=C(\C)CCCC(C)(C)O)=C\C=C\C=C(C)\C=C\C=C(C)\C=C\C=C(/C)CCCC(C)(C)O
- A [hydrogen acceptor]: CHEBI:13193; formula R, charge 0; SMILES *
Right side:
- 1,1'-dihydroxy-3,4-didehydro-1,2-dihydrolycopene [1,1'-dihydroxy-3,4-didehydrolycopene]: CHEBI:132450; formula C40H58O2, charge 0; SMILES CC(/C=C/C=C(C)/C=C/C=C(C)/C=C/CC(C)(C)O)=C\C=C\C=C(C)\C=C\C=C(C)\C=C\C=C(/C)CCCC(C)(C)O
- AH2 [hydrogen donor]: CHEBI:17499; formula H2R, charge 0; SMILES [H]*[H]
Reaction SMILES (left to right): CC(/C=C/C=C(C)/C=C/C=C(\C)CCCC(C)(C)O)=C\C=C\C=C(C)\C=C\C=C(C)\C=C\C=C(/C)CCCC(C)(C)O.*>>CC(/C=C/C=C(C)/C=C/C=C(C)/C=C/CC(C)(C)O)=C\C=C\C=C(C)\C=C\C=C(C)\C=C\C=C(/C)CCCC(C)(C)O.[H]*[H]
Status: approved, chemically balanced.

Enzymes curated in Swiss-Prot (2 proteins, 2 organisms):
- Flavobacterium sp. (strain P99-3): crtD, 1-hydroxycarotenoid 3,4-desaturase (Q7WT72; experimental; PMID:15251462)
- Nonlabens dokdonensis (strain DSM 17205 / KCTC 12402 / DSW-6) (Donghaeana dokdonensis): crtD, 1-hydroxycarotenoid 3,4-desaturase (L7WC64; by similarity)

Literature: PMID:15251462

These participants make up RHEA:59444: 1,1'-dihydroxy-1,1',2,2'-tetrahydrolycopene + A = 1,1'-dihydroxy-3,4-didehydro-1,2-dihydrolycopene + AH2
